SMARCA1 (SWI/SNF related, matrix associated, actin dependent regulator of chromatin, subfamily a, member 1)
Signalling relations curated in SPIKE. Organism: Homo sapiens.

- Member of: NURF (complex)
- Upstream: SP1 activates (+) SMARCA1 by transcription regulation [Xia 2008, PMID 18243132]
- Interacts with: DBP [PMID 15140983]